Mdm4 (MGI:MGI:107934)
Organism: Mus musculus
Type: Gene Ontology causal activity model

Annotated activities:
- Mdm4 acts causally upstream of or within positive regulation of cell population proliferation [PMID 14712235]
- Mdm4 acts causally upstream of or within heart valve development [PMID 22821713]
- Mdm4 acts causally upstream of or within ventricular septum development [PMID 22821713]
- Mdm4 acts causally upstream of or within endocardial cushion morphogenesis [PMID 22821713]
- Mdm4 acts causally upstream of or within regulation of heart rate [PMID 22821713]
- Mdm4 acts causally upstream of or within atrioventricular valve morphogenesis [PMID 22821713]
- Mdm4 acts causally upstream of or within atrial septum development [PMID 22821713]